MNXR136581: Diphosphate transporter,

Reaction: PMF (MNXM01) [side 1] + diphosphate (MNXM11) [side 1] = PMF (MNXM01) [side 2] + diphosphate (MNXM11) [side 2]
Mass and charge balanced. Transport between compartments.

The same reaction in each source database:
- BiGG PPItex (Diphosphate transporter,): H+ [extracellular] + Diphosphate [extracellular] = H+ [cytosol] + Diphosphate [cytosol]
- ModelSEED rxn11268 (phosphate ABC transporter permease protein; rll_341): PPi [outside] + H+ [outside] = PPi [inside] + H+ [inside]
- VMH PPIt2e: h [cytosol] + Diphosphate [cytosol] => h [extracellular] + Diphosphate [extracellular]
- VMH PPIt2epp: h [cytosol] + Diphosphate [cytosol] => h [periplasm] + Diphosphate [periplasm]
